microRNA: ssc-miR-187
Species: Sus scrofa
Database: miRTarBase
Content: experimentally tested microRNA to target interactions; genes are those of the organism named

Repressed targets with strong evidence (1):
- FASLG (Fas ligand): qRT-PCR, Western blot; PMID 26256020
